Reaction: Reduced acceptor (MNXM1102420) + L-selenocysteine (MNXM732923) = L-alanine (MNXM1105732) + selenide (MNXM741485) + Acceptor (MNXM8975)
Not balanced or not checked.
Compounds:
- Reduced acceptor (MNXM1102420; sabiorkM:3063)
- L-selenocysteine (MNXM732923; chebi:57843), C3H7NO2Se, charge 0, SMILES [NH3+][C@@H](C[SeH])C(=O)[O-]
- L-alanine (MNXM1105732; chebi:57972), C3H7NO2, charge 0, SMILES C[C@H]([NH3+])C(=O)[O-]
- selenide (MNXM741485; chebi:15076), Se, charge -2, SMILES [Se-2]
- Acceptor (MNXM8975; keggC:C00028)

The same reaction in each source database:
- SABIO-RK: L-Selenocysteine + Reduced acceptor = L-Alanine + Acceptor + Selenide

Names: selenocysteine lyase
EC numbers: 4.4.1.16 (selenocysteine lyase)
Source identifiers: SABIO-RK 3381
MetaNetX MNXR148254
